Organism: Homo sapiens
Source: ICELLNET, functional category of intercellular communication
Parent category: receptor

Members (19):
ACKR1, ACKR2, ACKR4, CCR1, CCR10, CCR2, CCR3, CCR4, CCR5, CCR6, CCR7, CCR8, CCR9, CCRL2, CX3CR1, CXCR3, FPR2, HRH4, PITPNM3

Category: chemokine cc